ARAF
Organism: Homo sapiens
Identifier: P10398
Protein name: Serine/threonine-protein kinase A-Raf

Regulation collected from pathway and interaction resources:
MAP2K1 (Dual specificity mitogen-activated protein kinase kinase 1) acts on ARAF [CancerCellMap, HINT, HPRD, KEGG, PhosphoPoint; PMID 8621729, 24114843, 24746704, 26496610, 32707033, 35271311, 7731720, 8157000, 8394352]
HRAS (GTPase HRas) activates ARAF [DIP, HINT, HPRD, InnateDB, IntAct, KEGG, KEGG-MEDICUS, SIGNOR, SPIKE, Wang; PMID 24441586, 10545207, 12620389, 34591612, 34591642, 21779497, 17145710]
MAP2K2 (Dual specificity mitogen-activated protein kinase kinase 2) acts on ARAF [Cui2007, HINT, HPRD, IntAct, Lit-BM-17, PhosphoPoint, SPIKE; PMID 11909642, 24746704, 25852190, 32707033, 35271311, 21988832, 16189514]
YWHAE (14-3-3 protein epsilon) inhibits ARAF [HINT, IntAct, KEGG-MEDICUS, Lit-BM-17, SPIKE; PMID 25852190, 32707033, 35271311, 20936779, 36931259, 17979178, 19608861]
YWHAG (14-3-3 protein gamma) inhibits ARAF [DOMINO, HINT, HPRD, IntAct, KEGG-MEDICUS, SPIKE; PMID 15324660, 17353931, 25852190, 32707033, 35271311, 36931259, 17145710]
YWHAZ (14-3-3 protein zeta/delta) inhibits ARAF [HINT, IntAct, KEGG-MEDICUS, Lit-BM-17, SPIKE; PMID 19933840, 20052757, 25852190, 32707033, 35271311, 36931259, 20936779]
YWHAH (14-3-3 protein eta) inhibits ARAF [HINT, KEGG-MEDICUS; PMID 25852190, 26496610, 32707033, 33961781, 35271311, 36931259]
BRAF (Serine/threonine-protein kinase B-raf) acts on ARAF [HINT, IntAct, Lit-BM-17, Reactome; PMID 20130576, 33961781, 25241761, 35512704, 17979178]
YWHAB (14-3-3 protein beta/alpha) inhibits ARAF [HINT, KEGG-MEDICUS; PMID 24255178, 25852190, 32707033, 35271311, 36931259]
YWHAQ (14-3-3 protein theta) inhibits ARAF [HINT, KEGG-MEDICUS; PMID 25852190, 32707033, 35271311, 36931259]
KRAS (GTPase KRas) activates ARAF [HINT, InnateDB, KEGG, KEGG-MEDICUS, Wang; PMID 25852190, 25941399, 25416956]
NRAS (GTPase NRas) activates ARAF [HINT, KEGG, KEGG-MEDICUS, SIGNOR, Wang; PMID 34591642, 21779497]
PBK (Lymphokine-activated killer T-cell-originated protein kinase) acts on ARAF [HPRD, PhosphoPoint, SPIKE; PMID 12620389, 16189514]
RAF1 (RAF proto-oncogene serine/threonine-protein kinase) acts on ARAF [HINT, Reactome; PMID 20130576, 35271311]
RRAS (Ras-related protein R-Ras) activates ARAF [BioGRID, HINT, HPRD, Lit-BM-17, Wang; PMID 12620389, 10848612]
RRAS2 (Ras-related protein R-Ras2) activates ARAF [HPRD, KEGG, SPIKE, Wang; PMID 12620389, 17145710]
KSR1 (Kinase suppressor of Ras 1) activates ARAF [SIGNOR; PMID 29433126]
KSR2 (Kinase suppressor of Ras 2) activates ARAF [SIGNOR; PMID 29433126]
PAK1 (Serine/threonine-protein kinase PAK 1) activates ARAF [KEGG-MEDICUS, SIGNOR, iPTMnet; PMID 15710605]
PDGFRB (Platelet-derived growth factor receptor beta) acts on ARAF [HPRD, PhosphoPoint; PMID 15763428]
SRC (Proto-oncogene tyrosine-protein kinase Src) activates ARAF [PhosphoSite, Reactome, SIGNOR, iPTMnet, phosphoELM; PMID 9020159]
Signalling regulators without a cited paper, each activates ARAF: ARRB1, CBY1, GNL3, GSK3B, RAP1A, TERF2IP [KEGG]; MRAS [Wang]; MRAS+PPP1CA+SHOC2, MRAS+PPP1CB+SHOC2, MRAS+PPP1CC+SHOC2 [KEGG-MEDICUS]; PRKCA [KEGG, KEGG-MEDICUS, Wang]; PRKCB, PRKCG [KEGG-MEDICUS, Wang]; RAC1 [Cui2007, Wang]
Signalling regulators without a cited paper, each activates (majority of sources) or inhibits ARAF: PRKACA [KEGG]
Small molecules without a cited paper, each acts on ARAF: 11167602, 11707110, 16222096, 216239, 25161177, 50922675 [CancerDrugsDB]
Phosphorylation at Ser299 by PAK1 [SIGNOR; PMID 15710605]
Phosphorylation at Tyr301 by SRC [KEA, PhosphoSite, SIGNOR, phosphoELM; PMID 9020159]
Phosphorylation at Tyr302 by SRC [KEA, PhosphoSite, Reactome, SIGNOR, phosphoELM; PMID 9020159]
Binding partners, no direction known: ARAF [HINT, HPRD; PMID 1262038]; CHD6 [SPIKE; PMID 20936779]; HSP90AB1 [HINT, IntAct, Lit-BM-17; PMID 32707033, 22939624, 25036637]; MYO18A [SPIKE; PMID 20936779]; MYO18A [SPIKE; PMID 20936779]; SFN [HINT, IntAct, SPIKE; PMID 25852190, 15778465, 36931259]

Intercellular roles and location: intracellular, receptor
NetPath pathways: Epidermal growth factor receptor (EGFR)